Thyroid cancer-related signaling pathway relational graph
Clinical characteristics and molecular pathology of skull ectopic thyroid cancer. Longxing Cao, et al. Ann Transl Med. 2016 Dec;4(23):462. PMC5220041, F5

Automatic matches of the figure's words to Homo sapiens gene names (unchecked): BRAF, MTOR, MMP9
